Inorganic Ion Transport and Metabolism in Corynebacterium glutamicum ATCC 13032
Subsystem of iCW773R, a genome-scale metabolic model of Corynebacterium glutamicum ATCC 13032. It holds 34 reactions and 52 genes.
The model file names no subsystems; reactions are grouped by the subsystem or pathway that their identifiers have in BiGG, VMH, KEGG or MetaCyc, so a group may be only a fragment of its pathway.

1. calcium (Ca+2) transport out via proton antiport
   Calcium [cytosol] + H+ [extracellular space] => Calcium [extracellular space] + H+ [cytosol]
   Genes: CGL_RS05400 [Cgl1082]

2. calcium / sodium antiporter (1:1)
   Calcium [cytosol] + Sodium [extracellular space] <=> Calcium [extracellular space] + Sodium [cytosol]
   Genes: Cgl0267 or Cgl2731 or CGL_RS13605 [Cgl2729] or Cgl0269 or Cgl2732 or CGL_RS13610 [Cgl2730] or CGL_RS01410 [Cgl0268] or CGL_RS13625 [Cgl2733] or mnhG [Cgl2734]

3. Cobalt (Co+2) ABC transporter
   ATP [cytosol] + Co2+ [extracellular space] + H2O [cytosol] => ADP [cytosol] + Co2+ [cytosol] + H+ [cytosol] + Phosphate [cytosol]
   Genes: CGL_RS00340 [Cgl0061]

4. cobalt transport in via permease (no H+)
   Co2+ [extracellular space] => Co2+ [cytosol]
   Genes: Cgl1434

5. Cyanide sulfurtransferase, EC 2.8.1.1
   Hydrogen cyanide + Thiosulfate => H+ + Sulfite + Thiocyanate  (cytosol)
   Genes: CGL_RS03500 [Cgl0701] or CGL_RS07125 [Cgl1424] or CGL_RS13835 [Cgl2776] or CGL_RS00305 [Cgl0054] or CGL_RS00310 [Cgl0055]

6. FMNH2-dependent monooxygenase, EC 1.14.14.5
   Reduced FMN + Isethionic acid + O2 => FMN + Glycolaldehyde + H2O + H+ + Sulfite  (cytosol)
   Genes: CGL_RS14640 [Cgl2944]

7. iron (III) transport via ABC system, EC 3.6.3.30
   ATP [cytosol] + Fe3+ [extracellular space] + H2O [cytosol] => ADP [cytosol] + Fe3+ [cytosol] + H+ [cytosol] + Phosphate [cytosol]
   Genes: (CGL_RS01750 [Cgl0336] and Cgl0036 and CGL_RS00220 [Cgl0038]) or (CGL_RS01995 [Cgl0389] and Cgl0390 and CGL_RS02005 [Cgl0391])

8. magnesium (Mg+2) transport in/out via proton antiport
   2 H+ [cytosol] + magnesium [extracellular space] <=> 2 H+ [extracellular space] + magnesium [cytosol]
   Genes: CGL_RS05615 [Cgl1125] or Cgl0224

9. Magnesium (Mg+2) ABC transporter (ubtake), EC 3.6.3.2
   ATP [cytosol] + H2O [cytosol] + magnesium [extracellular space] => ADP [cytosol] + H+ [cytosol] + magnesium [cytosol] + Phosphate [cytosol]

10. manganese transport in via permease (no H+)
   Mn2+ [extracellular space] => Mn2+ [cytosol]
   Genes: Cgl1434

11. sodium proton antiporter (H:NA is 1.5)
   3 H+ [extracellular space] + 2 Sodium [cytosol] => 3 H+ [cytosol] + 2 Sodium [extracellular space]
   Genes: Cgl0267 or Cgl2731 or CGL_RS13605 [Cgl2729] or Cgl0269 or Cgl2732 or CGL_RS13610 [Cgl2730] or CGL_RS01410 [Cgl0268] or CGL_RS13625 [Cgl2733] or mnhG [Cgl2734]

12. sodium proton antiporter (H:NA is 2)
   2 H+ [extracellular space] + Sodium [cytosol] => 2 H+ [cytosol] + Sodium [extracellular space]
   Genes: Cgl0267 or Cgl2731 or CGL_RS13605 [Cgl2729] or Cgl0269 or Cgl2732 or CGL_RS13610 [Cgl2730] or CGL_RS01410 [Cgl0268] or CGL_RS13625 [Cgl2733] or mnhG [Cgl2734]

13. sodium transport out via proton antiport
   H+ [extracellular space] + Sodium [cytosol] => H+ [cytosol] + Sodium [extracellular space]
   Genes: CGL_RS06270 [Cgl1258]

14. ammonia reversible transport
   Ammonium [extracellular space] <=> Ammonium [cytosol]
   Genes: CGL_RS10240 [Cgl2061] or CGL_RS07915 [Cgl1583]

15. nickel (+2) transport in via permease (no H+)
   nickel [extracellular space] => nickel [cytosol]

16. nickel transport via ABC system (uptake), EC 3.6.3.24
   ATP [cytosol] + H2O [cytosol] + nickel [extracellular space] => ADP [cytosol] + H+ [cytosol] + nickel [cytosol] + Phosphate [cytosol]

17. o2 transport via diffusion
   O2 [extracellular space] <=> O2 [cytosol]

18. phosphate reversible transport via symport
   H+ [extracellular space] + Phosphate [extracellular space] <=> H+ [cytosol] + Phosphate [cytosol]
   Genes: CGL_RS02340 [Cgl0460]

19. phosphate transport via ABC system (uptake), EC 3.6.3.27
   ATP [cytosol] + H2O [cytosol] + Phosphate [extracellular space] => ADP [cytosol] + H+ [cytosol] + 2 Phosphate [cytosol]
   Genes: pstS [Cgl2575] and pstB [Cgl2572] and pstA [Cgl2573] and Cgl2574

20. sulfate transport via ABC system, EC 3.6.3.25
   ATP [cytosol] + H2O [cytosol] + Sulfate [extracellular space] => ADP [cytosol] + H+ [cytosol] + Phosphate [cytosol] + Sulfate [cytosol]
   Genes: Cgl0213 and modA [Cgl0214]

21. cadmium (+2) transport in via permease (no H+)
   Cadmium [extracellular space] => Cadmium [cytosol]
   Genes: Cgl1434

22. copper transport in via permease (no H+)
   Cu2+ [extracellular space] => Cu2+ [cytosol]
   Genes: CGL_RS01980 [Cgl0386]

23. iron (+2) transport in via permease (no H+)
   Fe2+ [extracellular space] => Fe2+ [cytosol]
   Genes: Cgl1434 or CGL_RS00225 [Cgl0039]

24. ferroxidase, EC 1.16.3.1
   4 Fe2+ + 4 H+ + O2 => 4 Fe3+ + 2 H2O  (cytosol)
   Genes: CGL_RS12550 [Cgl2526]

25. chloride transport out via proton antiport (2:1)
   2 Chloride [extracellular space] => 2 Chloride [cytosol] + H+ [cytosol]

26. Potassium ABC transporter, EC 3.6.3.10, 3.6.3.12
   ATP [cytosol] + H2O [cytosol] + potassium [extracellular space] => ADP [cytosol] + H+ [cytosol] + potassium [cytosol] + Phosphate [cytosol]
   Genes: Cgl0777 or CGL_RS13870 [Cgl2784] or Cgl1141 or Cgl2887 or CGL_RS07555 [Cgl1509]

27. potassium transport out via proton antiport
   H+ [extracellular space] + potassium [cytosol] => H+ [cytosol] + potassium [extracellular space]
   Genes: Cgl0712

28. potassium transport in via proton symport
   H+ [extracellular space] + potassium [extracellular space] => H+ [cytosol] + potassium [cytosol]
   Genes: Cgl0712

29. nitrite transport in via proton symport, reversible
   H+ [extracellular space] + Nitrite [extracellular space] <=> H+ [cytosol] + Nitrite [cytosol]

30. nitrate transport in via nitrite antiport
   Nitrite [cytosol] + Nitrate [extracellular space] => Nitrite [extracellular space] + Nitrate [cytosol]
   Genes: Cgl1190

31. Zinc (Zn+2) ABC transporter, efflux, EC 3.6.3.5
   ATP [cytosol] + H2O [cytosol] + Zinc [cytosol] => ADP [cytosol] + H+ [cytosol] + Phosphate [cytosol] + Zinc [extracellular space]
   Genes: (CGL_RS00165 [Cgl0027] and aztB [Cgl0028] and aztA [Cgl0029]) or (Cgl2628 and CGL_RS13125 [Cgl2629] and Cgl2630)

32. zinc transport in via permease (no H+)
   Zinc [extracellular space] => Zinc [cytosol]

33. zinc (Zn+2) transport out via proton antiport
   H+ [extracellular space] + Zinc [cytosol] => H+ [cytosol] + Zinc [extracellular space]
   Genes: Cgl1434

34. zinc (Zn+2) transport via ABC system, EC 3.6.3.5
   ATP [cytosol] + H2O [cytosol] + Zinc [extracellular space] => ADP [cytosol] + H+ [cytosol] + Phosphate [cytosol] + Zinc [cytosol]